Glycogen metabolism in an organism that the file does not name
Subsystem of OptFlux repository model iFF708, a genome-scale metabolic model of an organism that the file does not name. It holds 4 reactions.

reaction | equation | compartment | EC | gene rule | PMID
GSY2: Glycogen [starch] synthase isoform 2 | UDP-glucose -> UDP + glycogen | cytosol | - | - | -
GLC3: 1,4-alpha-glucan-branching enzyme | phosphate + glycogen -> D-glucose 1-phosphate | cytosol | - | - | -
GPH1: Glycogen phosphorylase | phosphate + glycogen -> D-glucose 1-phosphate | cytosol | - | - | -
GSY1: Glycogen [starch] synthase isoform 1 | UDP-glucose -> UDP + glycogen | cytosol | - | - | -